Reaction: Ketoconazole + CYP51m <-> Enzyme-inhibitor complex (SABIO-RK)

Rattus norvegicus: sterol 14alpha-demethylase (EC 1.14.14.154), Cyp51a1 (Q64654). Source: Purification and characterization of rat sterol 14-demethylase P450 (CYP51) expressed in Escherichia coli (PMID 10544287).
  - Ketoconazole + CYP51m => Enzyme-inhibitor complex